Transcription factor: SMC3 (structural maintenance of chromosomes 3)
Species: Homo sapiens
Database: OmniPath curated transcription factor targets

Targets, with the resources that list them (385):
- ARVCF: ENCODE-proximal
- PTHLH: ENCODE-distal
- MRPL40: ENCODE-proximal
- HLA-DQB1: ENCODE-distal
- KRT8: ENCODE-proximal
- EDN1 (endothelin 1): ENCODE-distal
- TBC1D2B: ENCODE-distal
- TNFRSF21: ENCODE-proximal
- ASPSCR1: ENCODE-distal
- ZNF280B: ENCODE-proximal
- TKFC: ENCODE-distal
- ZNF718: ENCODE-proximal
- HLA-DRA: ENCODE-distal
- MOGAT2: ENCODE-distal
- ZC3H7A: ENCODE-distal
- IGFL3: ENCODE-distal
- CTSH: ENCODE-distal
- IGFL1: ENCODE-distal
- FRS3: ENCODE-proximal
- CIITA: ENCODE-distal
- FERMT1: ENCODE-distal
- PRR15L: ENCODE-distal
- TNFRSF9: ENCODE-distal
- PPIL2: ENCODE-proximal
- S100A2: ENCODE-proximal
- HLA-DMB: ENCODE-distal
- LCP1: ENCODE-distal
- BCAS1: ENCODE-distal
- RAB36: ENCODE-proximal
- PAFAH2: ENCODE-proximal
- NIBAN2: ENCODE-proximal
- LY86: ENCODE-distal
- PRAME: ENCODE-proximal
- TUBGCP2 (tubulin gamma complex component 2): ENCODE-distal
- SLC39A5: ENCODE-distal
- RPL35: ENCODE-proximal
- PERP: ENCODE-distal
- QRFP: ENCODE-proximal
- SPDL1 (spindle apparatus coiled-coil protein 1): ENCODE-distal
- BCL2: ENCODE-distal
- NUCLEOLIN: ENCODE-distal
- RGS1: ENCODE-distal
- DHX8: ENCODE-proximal
- CCDC116: ENCODE-proximal
- CEACAM5: ENCODE-distal
- GRHL3: ENCODE-distal
- EBI3: ENCODE-distal
- NUP214 (nucleoporin 214): ENCODE-proximal
- SLC16A14: ENCODE-distal
- CTSS: ENCODE-distal
- GSC: ENCODE-distal
- EIF5A (eukaryotic translation initiation factor 5A): ENCODE-distal
- IL12RB1: ENCODE-distal
- RUBCNL: ENCODE-distal
- CRYBG1: ENCODE-distal
- AOC3: ENCODE-distal
- BCL2L1: ENCODE-proximal
- RSPH14: ENCODE-proximal
- PIK3R5 (phosphoinositide-3-kinase regulatory subunit 5): ENCODE-distal
- CCDC124: ENCODE-proximal
- ARHGAP32: ENCODE-distal
- UROS: ENCODE-distal
- CASP14: ENCODE-distal
- IL36G (interleukin 36 gamma): ENCODE-distal
- KRT14: ENCODE-distal
- DENR: ENCODE-proximal
- IL23R: ENCODE-distal
- MAPK1: ENCODE-proximal
- OLFML2A: ENCODE-proximal
- JUNB: ENCODE-proximal
- CROCCP2: ENCODE-proximal
- GNAZ: ENCODE-proximal
- MYH8: ENCODE-distal
- ISM2: ENCODE-distal
- CYP1B1: ENCODE-distal
- FUT3: ENCODE-distal
- DPEP1: ENCODE-distal
- CD37: ENCODE-distal
- FIBCD1: ENCODE-proximal
- TMEM119: ENCODE-distal
- DLK1: ENCODE-distal
- MAP3K5 (mitogen-activated protein kinase kinase kinase 5): ENCODE-distal
- ZBTB32: ENCODE-distal
- KRTDAP: ENCODE-distal
- GSDMA: ENCODE-distal
- APOC1: ENCODE-distal
- G6PC1: ENCODE-distal
- MYEOV: ENCODE-distal
- NHERF1: ENCODE-distal
- CD79A: ENCODE-distal
- DLK2: ENCODE-distal
- APH1A (aph-1A gamma-secretase subunit): ENCODE-distal
- MLPH: ENCODE-distal
- DYNC1H1: ENCODE-distal
- SP140: ENCODE-distal
- P2RY2: ENCODE-distal
- HNRNPR (heterogeneous nuclear ribonucleoprotein R): ENCODE-distal
- SNX20: ENCODE-distal
- CCL2: ENCODE-distal
- CLEC17A: ENCODE-distal
- ABL1: ENCODE-proximal
- NDC1: ENCODE-distal
- CORO1A: ENCODE-distal
- GPR15LG: ENCODE-distal
- GSS: ENCODE-proximal
- MYH14 (myosin heavy chain 14): ENCODE-distal
- GNA15: ENCODE-distal
- AURKB: ENCODE-distal
- BCAS4: ENCODE-distal
- MAGEC1: ENCODE-distal
- CCNK: ENCODE-distal
- C1orf116: ENCODE-distal
- GGTLC2: ENCODE-distal
- GPR183: ENCODE-distal
- PRMT2IP: ENCODE-proximal
- IRAG2: ENCODE-distal
- FXYD3: ENCODE-distal
- KRT80: ENCODE-distal
- YPEL1: ENCODE-proximal
- EVL: ENCODE-distal
- IL4I1: ENCODE-distal
- RGS13: ENCODE-distal
- DSCR8: ENCODE-distal
- SCN8A: ENCODE-distal
- KRT19: ENCODE-distal
- HECW2: ENCODE-distal
- GJB3: ENCODE-distal
- KLK8 (kallikrein related peptidase 8): ENCODE-distal
- PDE4DIP: ENCODE-proximal
- SUB1: ENCODE-distal
- S100A10: ENCODE-proximal
- MYL2: ENCODE-distal
- SDR42E1: ENCODE-distal
- IGFLR1: ENCODE-distal
- DSCR4: ENCODE-distal
- SDF2L1: ENCODE-proximal
- TNFRSF13B: ENCODE-distal
- KRT15: ENCODE-distal
- PTPRC: ENCODE-distal
- ZNF365: ENCODE-distal
- SDE2: ENCODE-distal
- AFTPH: ENCODE-distal
- ESM1: ENCODE-distal
- SPI1: ENCODE-distal
- YDJC: ENCODE-proximal
- SULT2A1: ENCODE-distal
- KAT5: ENCODE-proximal
- KLC3: ENCODE-distal
- TOP3B: ENCODE-proximal
- VWA7: ENCODE-proximal
- NR6A1: ENCODE-proximal
- SEPTIN5: ENCODE-proximal
- MAML2 (mastermind like transcriptional coactivator 2): ENCODE-proximal
- PRNP: ENCODE-distal
- CHL1: ENCODE-distal
- NOP53: ENCODE-distal
- SLC27A2: ENCODE-distal
- RIPOR3: ENCODE-distal
- NFKBIL1: ENCODE-distal
- DEGS2 (delta 4-desaturase, sphingolipid 2): ENCODE-distal
- P2RX6: ENCODE-proximal
- ARPC1A: ENCODE-distal
- RNASE7: ENCODE-distal
- TNNI3: ENCODE-distal
- GATA3: ENCODE-distal
- ITGB1BP1: ENCODE-distal
- MGAT1: ENCODE-distal
- HLA-DQA2: ENCODE-distal
- DUSP22: ENCODE-proximal
- CD22: ENCODE-distal
- CD7: ENCODE-distal
- SLC13A3: ENCODE-distal
- TIPARP: ENCODE-proximal
- RUNX3: ENCODE-distal
- STAR: ENCODE-distal
- RAB3IL1: ENCODE-distal
- C1orf220: ENCODE-proximal
- FAHD2B: ENCODE-distal
- GPRC5C: ENCODE-distal
- PI4KA: ENCODE-proximal
- ELOVL2: ENCODE-distal
- RPL32: ENCODE-distal
- HCST: ENCODE-distal
- NEK6: ENCODE-distal
- SPIB: ENCODE-distal
- CD70: ENCODE-distal
- CRTAM: ENCODE-distal
- CEACAM21 (CEA cell adhesion molecule 21): ENCODE-distal
- NOTCH3: ENCODE-distal
- TLR10: ENCODE-distal
- PCYT1B: ENCODE-distal
- USP20: ENCODE-distal
- SCAND3: ENCODE-distal
- ADGRG6: ENCODE-distal
- GP1BB (glycoprotein Ib platelet subunit beta): ENCODE-proximal
- MMRN2: ENCODE-distal
- ACBD4: ENCODE-proximal
- HSH2D: ENCODE-distal
- HLA-DMA: ENCODE-distal
- DYNLL2: ENCODE-distal
- KIAA0930: ENCODE-distal
- RIN1: ENCODE-proximal
- HOXA5: ENCODE-proximal
- NECTIN4 (nectin cell adhesion molecule 4): ENCODE-distal
- ZIM2: ENCODE-distal
- NIBAN3: ENCODE-distal
- TGM2: ENCODE-proximal
- DIP2B: ENCODE-proximal
- IGLL5: ENCODE-proximal
- CRKL: ENCODE-proximal
- P2RY10: ENCODE-distal
- SAMSN1 (SAM domain, SH3 domain and nuclear localization signals 1): ENCODE-distal
- COMTD1 (catechol-O-methyltransferase domain containing 1): ENCODE-proximal
- A2ML1: ENCODE-distal
- LRPPRC: ENCODE-distal
- TLR7: ENCODE-distal
- LYPD3: ENCODE-distal
- SHD: ENCODE-distal
- IFI27 (interferon alpha inducible protein 27): ENCODE-distal
- IRF2: ENCODE-distal
- SNAP29 (synaptosome associated protein 29): ENCODE-proximal
- APBB1IP: ENCODE-distal
- MAGEC2: ENCODE-distal
- HDAC7: ENCODE-distal
- EHF: ENCODE-distal
- COMT: ENCODE-proximal
- TNFSF14: ENCODE-distal
- RHOF: ENCODE-proximal
- GPRC5A: ENCODE-proximal
- IL1B: ENCODE-distal
- ID1: ENCODE-proximal
- DARS1: ENCODE-distal
- HAS3: ENCODE-distal
- ZNF595: ENCODE-proximal
- SLC2A5 (solute carrier family 2 member 5): ENCODE-distal
- KRT31: ENCODE-distal
- LAT: ENCODE-distal
- LIPG: ENCODE-distal
- CACNG4: ENCODE-distal
- PTPN7: ENCODE-distal
- TRIB1: ENCODE-proximal
- ITPR1: ENCODE-distal
- MYC: ENCODE-proximal
- WDR38: ENCODE-proximal
- NOTUM: ENCODE-distal
- RDX: ENCODE-distal
- TLR1: ENCODE-distal
- LGALS7B (galectin 7B): ENCODE-distal
- TLCD1: ENCODE-proximal
- ARHGAP15: ENCODE-distal
- TNS4 (tensin 4): ENCODE-distal
- LAMC3: ENCODE-proximal
- CRYZL1: ENCODE-distal
- KDM5B: ENCODE-distal
- ERBB3: ENCODE-distal
- SPN: ENCODE-distal
- CEBPB: ENCODE-proximal
- PPM1F: ENCODE-proximal
- GPR132: ENCODE-distal
- EPS15L1: ENCODE-distal
- TMEM255B: ENCODE-distal
- SBSN: ENCODE-distal
- KLHL22: ENCODE-proximal
- AHCYL1: ENCODE-proximal
- TP63: ENCODE-distal
- ESS2: ENCODE-proximal
- TANGO2: ENCODE-proximal
- IL1A: ENCODE-distal
- FBXW7: ENCODE-distal
- NAPSA: ENCODE-distal
- SLC45A2: ENCODE-distal
- ALDH3B1: ENCODE-proximal
- MPHOSPH6: ENCODE-distal
- DMKN: ENCODE-distal
- HLA-DPB1: ENCODE-distal
- RALGDS: ENCODE-proximal
- FADS3: ENCODE-distal
- UBASH3A (ubiquitin associated and SH3 domain containing A): ENCODE-distal
- POLR2J3: ENCODE-distal
- C16orf54 (chromosome 16 open reading frame 54): ENCODE-distal
- KRT16: ENCODE-distal
- VPS18: ENCODE-proximal
- SGTA: ENCODE-distal
- NR0B2: ENCODE-distal
- BATF: ENCODE-distal
- CAPS: ENCODE-distal
- HLA-DPA1: ENCODE-distal
- DMRT2 (doublesex and mab-3 related transcription factor 2): ENCODE-distal
- CSTA: ENCODE-distal
- LZTR1: ENCODE-proximal
- ASB6: ENCODE-proximal
- CALML5: ENCODE-distal
- DENND1C: ENCODE-distal
- ADTRP: ENCODE-distal
- GPR18: ENCODE-distal
- ZCCHC7 (zinc finger CCHC-type containing 7): ENCODE-distal
- SLC35D4: ENCODE-distal
- SIRAL2: ENCODE-distal
- RASGRP1: ENCODE-distal
- CALML3: ENCODE-distal
- DEF6: ENCODE-proximal
- PLK2: ENCODE-proximal
- CD8A: ENCODE-proximal
- PHF19: ENCODE-proximal
- SOAT2: ENCODE-distal
- ASCL1: ENCODE-distal
- IL40: ENCODE-distal
- SRCAP: ENCODE-distal
- ETV4: ENCODE-distal
- P2RY11: ENCODE-distal
- DNAJC30: ENCODE-distal
- WDR54: ENCODE-distal
- SLC25A1: ENCODE-proximal
- ARFGAP2: ENCODE-proximal
- GPX2: ENCODE-distal
- CTCFL: ENCODE-distal
- ITGAL: ENCODE-distal
- FUT6: ENCODE-distal
- CLNK: ENCODE-distal
- FNBP1: ENCODE-distal
- SLC4A8: ENCODE-distal
- CLDN1 (claudin 1): ENCODE-distal, ENCODE-proximal
- ANKRD30BL: ENCODE-proximal
- NOD2: ENCODE-distal
- NKG7: ENCODE-distal
- MYL11: ENCODE-distal
- SULT2B1 (sulfotransferase family 2B member 1): ENCODE-distal
- ANXA3: ENCODE-distal
- PCDHB5: ENCODE-distal
- ADIRF: ENCODE-distal
- RHBG: ENCODE-distal
- PLCG2: ENCODE-distal
- LSR: ENCODE-distal
- FCER2 (Fc epsilon receptor II): ENCODE-distal
- BASP1: ENCODE-proximal
- PROM2: ENCODE-distal
- RASAL3: ENCODE-distal
- TOR2A: ENCODE-proximal
- SNRPE: ENCODE-proximal
- THBS1: ENCODE-distal
- IL21R: ENCODE-distal
- BCLAF1: ENCODE-distal
- THAP7: ENCODE-proximal
- ZFP36L2: ENCODE-proximal
- AIF1L: ENCODE-proximal
- CXCR4: ENCODE-distal
- TRAF3: ENCODE-distal
- MYO16: ENCODE-distal
- TLR6: ENCODE-distal
- TLK1: ENCODE-distal
- FAM50B: ENCODE-proximal
- IKZF3: ENCODE-distal
- TNFRSF17: ENCODE-distal
- TNFRSF13C: ENCODE-distal
- CORO1C: ENCODE-distal
- CA5A: ENCODE-distal
- MTRNR2L4: ENCODE-distal
- FBXL15: ENCODE-distal
- ETFB: ENCODE-distal
- FANK1 (fibronectin type III and ankyrin repeat domains 1): ENCODE-proximal
- ICAM3: ENCODE-distal
- BCR: ENCODE-proximal
- EIF3F (eukaryotic translation initiation factor 3 subunit F): ENCODE-proximal
- ITGAX: ENCODE-distal
- CD19: ENCODE-distal
- AFAP1L2: ENCODE-distal
- GPR55: ENCODE-distal
- OPTN: ENCODE-distal
- HLA-DQA1: ENCODE-distal
- KLF1 (KLF transcription factor 1): ENCODE-distal
- MYH3: ENCODE-distal
- GJB4: ENCODE-distal
- PALS2: ENCODE-distal
- ELF3: ENCODE-proximal
- HLA-DRB1: ENCODE-distal
- IRF8: ENCODE-distal
- TBX1: ENCODE-proximal
- TP53AIP1 (tumor protein p53 regulated apoptosis inducing protein 1): ENCODE-distal
- LAMA3: ENCODE-distal
- EPS8L2: ENCODE-distal
- VIM: ENCODE-distal
- NBPF1: ENCODE-proximal
- CD44 (CD44 molecule (IN blood group)): ENCODE-distal
- PSMB9: ENCODE-distal
- KRT13: ENCODE-distal
